COX5B: pathway-derived functional interactions
Reactome functional interaction network. Organism: Homo sapiens.

COX5B inhibits (-) and is acted on by [activation, inhibition] HIGD1C.
COX5B is functionally linked, without direction, to [catalysis, inhibition] CYCS.
COX5B is functionally linked, without direction, to [same complex, same reaction] COX4I1, COX4I2, COX5A, COX6A1, COX6A2, COX6B1, COX6B2, COX6C, COX7A1, COX7A2, COX7A2L, COX7B, COX7C, COX8A, COX8C, MT-CO1, MT-CO2, MT-CO3, NDUFA4.
COX5B is functionally linked, without direction, to [same complex, shared input] LONP1.